A KEGG ortholog group

Functional classification
KEGG Orthology (KO) > Not Included in Pathway or Brite > Unclassified: genetic information processing > Viral proteins

The ortholog described above: Epseptimavirus peptidase HslV family
KEGG ortholog K26823
